MNXR179086: TRANS-RXNBWI-115630.ce.maizeexp.GDP-L-GALACTOSE_GDP-L-GALACTOSE

Reaction: GDP-beta-L-galactose [side 1] = GDP-beta-L-galactose [side 2]
Mass and charge balanced. Transport between compartments.

The same reaction in each source database:
- ModelSEED rxn29905 (TRANS-RXNBWI-115630.ce.maizeexp.GDP-L-GALACTOSE_GDP-L-GALACTOSE): GDP-L-galactose [outside] = GDP-L-galactose [inside]
- ModelSEED rxn32379 (TR_met839_c_r): GDP-L-galactose [inside] = GDP-L-galactose [outside]
- ModelSEED rxn38777 (TRANS-RXNBWI-115630.cg.maizeexp.GDP-L-GALACTOSE_GDP-L-GALACTOSE): GDP-L-galactose [inside] = GDP-L-galactose [outside]
